# ABI1-ABL1-BCAR1 complex

Organism: Homo sapiens
Source: CORUM
Cell line: airway smooth muscle cells
Purification: coimmunoprecipitation
Reference: PMID 23740246

c-Abl tyrosine kinase (ABL1) regulates smooth muscle force development by controlling actin dynamics and Abi1 activated by c-Abl regulates N-WASP and smooth muscle contraction, and reciprocally controls c-Abl activation. ABI1 knockdown inhibited c-Abl phosphorylation at Tyr-412 and the interaction of c-Abl with CAS (PMID: 23740246).

Subunits (3):
- ABI1 (abl interactor 1): Abl interactor 1
- ABL1 (ABL proto-oncogene 1, non-receptor tyrosine kinase): Tyrosine-protein kinase ABL1
- BCAR1 (BCAR1 scaffold protein, Cas family member): Breast cancer anti-estrogen resistance protein 1

Synonyms: c-Abl-CAS-Abi1 complex
Functions: protein tyrosine kinase activity; regulation of smooth muscle contraction; protein tyrosine kinase binding
Drugs: Dasatinib is a c-Abl inhibitor (PMID: 20861316). Dasatinib binds both active and inactive conformations of Abl; therefore, compared with imatinib, dasatinib exhibits increased potency but reduced selectivity. The spectrum of dasatinib inhibitory activity also includes ephrin family kinases, PDGFR-b and c-KIT (PMID: 17591830).
